FLRT1
Organism: Homo sapiens

Complexes listed under this subunit:
TENM2_FLRT1_complex: TENM2, FLRT1 [CellChatDB, CellPhoneDB]
TENM3_FLRT1_complex: FLRT1, TENM3 [CellChatDB, CellPhoneDB]
TENM4_FLRT1_complex: TENM4, FLRT1 [CellChatDB, CellPhoneDB]